Organism: Burkholderia pseudomallei (strain 668)

Sub-pathway: iminoaspartate from L-aspartate (dehydrogenase route)
Step 1 of 1: L-aspartate dehydrogenase, gene nadX (BURPS668_A1314), UniProt A3NIZ0, EC 1.4.1.21
  L-aspartate + NADP(+) + H2O = oxaloacetate + NH4(+) + NADPH + H(+) [RHEA:11784]
  L-aspartate + NAD(+) + H2O = oxaloacetate + NH4(+) + NADH + H(+) [RHEA:11788]
  Evidence for the pathway: by sequence model

Sub-pathway: quinolinate from L-kynurenine
Step 2 of 3: Kynureninase, gene kynU (BURPS668_0893), UniProt A3N6H3, EC 3.7.1.3
  L-kynurenine + H2O = anthranilate + L-alanine + H(+) [RHEA:16813]
  3-hydroxy-L-kynurenine + H2O = 3-hydroxyanthranilate + L-alanine + H(+) [RHEA:25143]
  Cofactors: pyridoxal 5'-phosphate
  Evidence for the pathway: by sequence model

Sub-pathway: quinolinate from iminoaspartate
Step 1 of 1: Quinolinate synthase, gene nadA (BURPS668_0974), UniProt A3N6Q4, EC 2.5.1.72
  iminosuccinate + dihydroxyacetone phosphate => quinolinate + phosphate + 2 H2O + H(+) [RHEA:25888]
  Cofactors: [4Fe-4S] cluster
  Location: Cytoplasm
  Function: Catalyzes the condensation of iminoaspartate with dihydroxyacetone phosphate to form quinolinate.
  Evidence for the pathway: by sequence model

Pathway: NAD(+) biosynthesis (cofactor biosynthesis) in Burkholderia pseudomallei (strain 668).
